Phosphorus
Rattus norvegicus, Comparative Toxicogenomics Database, MeSH D010758

Phosphorus deficiency results in decreased stability of mRNA:
- Pth (PMID 18583400)

Interactions in context:
- [Adenine co-treated with Phosphorus] results in increased metabolism of HNRNPD protein (PMID 16291838)
- N-(2-chlorophenylpropyl)-1-(3-methoxyphenyl)ethylamine inhibits the reaction [[Adenine co-treated with Phosphorus] results in increased metabolism of HNRNPD protein] (PMID 16291838)
- Phosphorus deficiency inhibits the reaction [HNRNPD protein binds to PTH 3' UTR] (PMID 18583400)
- Phosphorus deficiency promotes the reaction [KHSRP protein binds to PTH 3' UTR] (PMID 18583400)
- [Adenine co-treated with Phosphorus] results in increased expression of PTH mRNA (PMID 16291838)
- [Adenine co-treated with Phosphorus] results in increased expression of PTH protein (PMID 16291838)
- N-(2-chlorophenylpropyl)-1-(3-methoxyphenyl)ethylamine inhibits the reaction [[Adenine co-treated with Phosphorus] results in increased expression of PTH protein] (PMID 16291838)
- PTH protein results in decreased abundance of Phosphorus (PMID 17476578)
- Phosphorus inhibits the reaction [SLC13A4 protein affects the transport of Sulfates] (PMID 16129486)

Effects on cell and tissue processes:
- [[Zinc co-treated with Copper co-treated with Manganese co-treated with Potassium Dichromate co-treated with Nickel co-treated with Cadmium co-treated with Lead co-treated with Mercury] affects monoatomic ion homeostasis] which results in increased abundance of Phosphorus, in Serum (PMID 30090589)
- [Methylprednisolone results in decreased phosphate ion homeostasis] which results in decreased abundance of Phosphorus, in Serum (PMID 30291735)
- [Nebivolol co-treated with Alendronate] inhibits the reaction [[Methylprednisolone results in decreased phosphate ion homeostasis] which results in decreased abundance of Phosphorus], in Serum (PMID 30291735)
- [Botulinum Toxins, Type A affects phosphorus metabolic process] which results in increased abundance of Phosphorus, in Serum (PMID 29739252)
- [di-2-(ethylhexyl)phosphoric acid affects phosphorus metabolic process] which affects the abundance of Phosphorus, in Serum (PMID 31884710)
- [Glyphosate results in increased phosphorus metabolic process] which results in decreased abundance of Phosphorus, in Plasma (PMID 32145347)
- Rivastigmine inhibits the reaction [[Botulinum Toxins, Type A affects phosphorus metabolic process] which results in increased abundance of Phosphorus], in Serum (PMID 29739252)
- [tris(2-ethylhexyl)phosphate affects phosphorus metabolic process] which affects the abundance of Phosphorus, in Serum (PMID 31884710)
